Organism: Clostridium perfringens (strain 13 / Type A)

Sub-pathway: acetyl-CoA from acetate
Step 1 of 2: Acetate kinase 1, gene ackA1 (CPE0217), UniProt Q8XNW5, EC 2.7.2.1
  acetate + ATP = acetyl phosphate + ADP [RHEA:11352]
  Cofactors: Mg(2+), Mn(2+)
  Location: Cytoplasm
  Evidence for the pathway: by sequence model
Step 1 of 2: Acetate kinase 2, gene ackA2 (CPE1724), UniProt Q8XJN2, EC 2.7.2.1
  acetate + ATP = acetyl phosphate + ADP [RHEA:11352]
  Cofactors: Mg(2+), Mn(2+)
  Location: Cytoplasm
  Function: Catalyzes the formation of acetyl phosphate from acetate and ATP. Can also catalyze the reverse reaction.
  Evidence for the pathway: by sequence model

Pathway: acetyl-CoA biosynthesis (metabolic intermediate biosynthesis) in Clostridium perfringens (strain 13 / Type A).
